Relations of Homo sapiens GIP in Comparative Toxicogenomics Database, through Pathway Commons
This database curates links between chemicals and genes. Its gene-to-gene pairs are inferred by rule, often only because both genes are linked to the same chemical, so the cited papers may not show a direct effect.

GIP catalyses a step that precedes the step catalysed by CGA [PMID 23071612, 25191754]; CGB3 [PMID 19541795, 25191754]; CGB5 [PMID 19541795, 25191754]; CGB8 [PMID 19541795, 25191754]; LHB [PMID 23071612, 25191754].
GIP changes the state of ARRB2 [PMID 25191754]; CARM1 [PMID 20360387, 25191754]; DISC1 [PMID 16293762, 25191754]; ESR1 [PMID 20360387, 25191754]; GLP1R [PMID 25191754]; GRK2 [PMID 25191754]; HRH2 [PMID 25191754]; INHBA [PMID 20074812, 25191754]; PDE4B [PMID 16293762, 25191754]; PRL [PMID 20074812, 25191754]; PTK2 [PMID 12826277, 25191754]; RAP1B [PMID 21693435, 25191754]; TFF1 [PMID 20360387, 25191754].
GIP controls production of 3',5'-cyclic AMP [PMID 25191754].
GIP is affected by aflatoxin B1 [PMID 28458013]; benzo[a]pyrene [PMID 27901495]; bis(2-ethylhexyl) phthalate [PMID 28412506]; bisphenol A [PMID 31601247]; cisplatin [PMID 27392435]; entinostat [PMID 27188386]; metoclopramide [PMID 20829521]; orlistat [PMID 12915676]; silicon dioxide [PMID 25895662]; valproic acid [PMID 25979313, 28001369].
GIP is in a complex with GIPR.